Metabolism and Physiological Effects of Phenol sulphate (SMP0126844, PW128449)

Organism: Homo sapiens
Category: Metabolite Pathway / Metabolic

Description:
Phenol sulphate, also known as phenylsulfate or aryl sulphate, belongs to the class of organic compounds known as phenylsulfates. Phenylsulfates are compounds containing a sulfate group conjugated to a phenyl group. In normal humans, phenol sulphate is primarily a gut-derived metabolite that arises from the activity of the bacterial enzyme tyrosine phenol-lyase, which is responsible for the synthesis of phenol from dietary tyrosine. Phenol sulphate can also arise from the consumption of phenol or from phenol poisoning. Phenol sulphate is produced from the conjugation of phenol with sulphate in the liver. In particular, phenol sulphate can be biosynthesized from phenol and phosphoadenosine phosphosulfate through the action of the enzyme sulfotransferase 1A1 in the liver. Phenol sulphate can be found in most mammals (mice, rats, sheep, dogs, humans) and likely most animals. Phenol sulphate is a uremic toxin. It is a protein-bound uremic solute that induces reactive oxygen species (ROS) production and decreases glutathione levels, rendering cells vulnerable to oxidative stress. In experimental models of diabetes, phenol sulphate administration has been shown to induce albuminuria and podocyte damage. In a diabetic patient cohort, phenol sulphate levels were found to significantly correlate with basal and predicted 2-year progression of albuminuria in patients with microalbuminuria. Tyrosine is converted to phenol by a bacterial enzyme called tyrosine phenol-lyase before it is converted to phenol sulphate in the liver by sulfotransferase 1A1.

Proteins:
Multidrug resistance-associated protein 4 (ABCC4, O15439); Sulfotransferase 1A1 (SULT1A1, P50225)

Compounds and other labels in the diagram:
Adenosine 3',5'-diphosphate; Ammonium; L-Tyrosine; Phenol; Phenol sulphate; Protein; Pyruvate; Sulfate

References:
PMID 26317986, PMID 34986597, PMID 31015435, PMID 30068866, PMID 29474405, PMID 12471039, PMID 20417180, PMID 8363592